Vat Yellow 4
KEGG compound C19545
Also called: C.I. Vat Yellow 4; Dibenzo[b,def]chrysene-7,14-dione

Properties
* Formula: C24H12O2
* Exact mass: 332.0837
* Mol weight: 332.35

Cross-references
* CAS: 128-66-5
* PubChem: 124490217
